rfx6 (ZFIN:ZDB-GENE-041014-299)
Organism: Danio rerio
Type: Gene Ontology causal activity model

Annotated activities:
- rfx6 acts causally upstream of or within endocrine pancreas development [mutant phenotype: PMID 20040487]